# secreted peptidase
Organism: Homo sapiens
Source: HGNC, functional category of intercellular communication

Members (70):
1. ADAMTS1, ADAMTS10, ADAMTS12, ADAMTS13, ADAMTS14, ADAMTS15, ADAMTS16, ADAMTS17, ADAMTS18, ADAMTS19, ADAMTS2, ADAMTS20, ADAMTS3, ADAMTS4, ADAMTS5, ADAMTS6, ADAMTS7, ADAMTS8, ADAMTS9, ADAMTSL1, ADAMTSL2, ADAMTSL3, ADAMTSL4, ADAMTSL5, AZU1, CFD, CMA1, CTSG, ELANE, ENDOU, GZMA, GZMB, GZMH, GZMK, GZMM, HPSE, HPSE2, HTRA1, KLK11, KLK4, KLK6, KLK7, KLK8, MASP1, PAPLN, PRSS1, PRSS12, PRSS2, PRSS22, PRSS23
2. PRSS27, PRSS29P, PRSS3, PRSS33, PRSS35, PRSS36, PRSS37, PRSS38, PRSS45P, PRSS46P, PRSS47P, PRSS48, PRSS53, PRSS54, PRSS56, PRSS57, PRSS58, PRSS8, PRTN3, THSD4